Reaction: H(+) (MNXM1) [side 1] + ADP (MNXM40333) [side 1] + Glucocerebroside (homo sapiens) (MNXM5169) [side 1] + phosphate (MNXM9) [side 1] = ATP (MNXM3) [side 1] + Glucocerebroside (homo sapiens) (MNXM5169) [side 2] + H2O (WATER) [side 1]
Mass and charge balanced. Transport between compartments.
Compounds:
- H(+) (MNXM1; mnx:PROTON), H, charge 1, SMILES [H+]
- ADP (MNXM40333; chebi:456216), C10H12N5O10P2, charge -3, SMILES NC1=NC=NC2=C1N=CN2[C@@H]1O[C@H](COP(=O)([O-])OP(=O)([O-])[O-])[C@@H](O)[C@H]1O
- Glucocerebroside (homo sapiens) (MNXM5169; biggM:gluside_hs), C25H46NO8*, charge 0, SMILES [*]C(=O)N[C@@H](COC1O[C@H](CO)[C@@H](O)[C@H](O)[C@H]1O)[C@H](O)C=CCCCCCCCCCCCCC
- phosphate (MNXM9; chebi:43474), HO4P, charge -2, SMILES [H]OP(=O)([O-])[O-]
- ATP (MNXM3; chebi:30616), C10H12N5O13P3, charge -4, SMILES NC1=NC=NC2=C1N=CN2[C@@H]1O[C@H](COP(=O)([O-])OP(=O)([O-])OP(=O)([O-])[O-])[C@@H](O)[C@H]1O
- H2O (WATER; mnx:WATER), H2O, charge 0, SMILES [H]O[H]

The same reaction in each source database:
- BiGG: ADP C10H12N5O10P2 [Golgi] + H+ [Golgi] + Phosphate [Golgi] + Glucocerebroside (homo sapiens) [Golgi] = ATP C10H12N5O13P3 [Golgi] + H2O H2O [Golgi] + Glucocerebroside (homo sapiens) [extracellular]
- BiGG: Glucocerebroside (homo sapiens) [lysosome] + H+ [lysosome] + Phosphate [lysosome] + ADP C10H12N5O10P2 [lysosome] = H2O H2O [lysosome] + ATP C10H12N5O13P3 [lysosome] + Glucocerebroside (homo sapiens) [extracellular]

Names: Endocytosis of Glucosylceramide

Source identifiers: BiGG GLUSIDEtg, BiGG GLUSIDEtl
MetaNetX MNXR157830
